Chondroitin sulfatases differentially regulate Wnt signaling in prostate stem cells through effects on SHP2, phospho-ERK1/2, and Dickkopf Wnt signaling pathway inhibitor (DKK3)
Chondroitin sulfatases differentially regulate Wnt signaling in prostate stem cells through effects on SHP2, phospho-ERK1/2, and Dickkopf Wnt signaling pathway inhibitor (DKK3). Sumit Bhattacharyya, et al. Oncotarget. 2017 Nov 21;8(59):100242-100260. PMC5725016, F10

The signaling pathway from chondroitin sulfatases ARSB and GALNS involves changes in chondroitin 4-sulfation and chondroitin 6-sulfation, and leads to the inhibition of SHP2 activity due to increased binding with C4S. Decline in SHP2 activity leads to the sustained phosphorylation and activation of phospho-ERK1/2 and to the increased nuclear DNA binding of Myc/Max. DNMT activity and expression are also increased by changes in the chondroitin sulfatases, leading to increased promoter methylation of DKK3, reduced mRNA expression of DKK3, and increased activation of the Wnt pathway. The disinhibition of Wnt signaling due to reduced DKK3 expression leads to increased TCF/LEF nuclear DNA binding, increased nuclear β-catenin, and the increased expression of c-Myc and GATA-3. [ARSB=arylsulfatase B=N-acetylgalactosamine-4-sulfatase; C4S=chondroitin 4-sulfate; C6S=chondroitin 6-sulfate; DKK=Dickkopf; ERK=extracellular-signal regulated kinase; GALNS=galactosamine-(N-acetyl)-6-sulfatase; N-acetylgalactosamine-6-sulfatase; galactose-6-sulfate sulfatase; P=phosphate group; S=sulfate group; TCF-LEF=T-cell factor/lymphoid enhancer-binding factor].

Candidate Homo sapiens genes, from OCR of the figure and alias matching: ARSB, DKK3, GALNS
Candidate Mus musculus genes, from OCR of the figure and alias matching: Arsb, Dkk3, Galns, Myc
